MNXR201749: reaction in the MetaNetX namespace

Reaction: 2 H(+) (MNXM1) + NADPH (MNXM738702) + vanillate (MNXM982) = NADP(+) (MNXM5) + vanillin (MNXM754) + H2O (WATER)
Mass and charge balanced.

The same reaction in each source database:
- Rhea 72535: vanillin + NADP(+) + H2O = vanillate + NADPH + 2 H(+)
